Pathway figure: TP53 pathway in CLL
Paper: Genetic profiling of CLL: a ‘TP53 addict' perspective. L Lodé, et al. Cell Death Dis. 2016 Jan;7(1):e2042. PMC4816188, F1
Automatic matches of the figure's words to Homo sapiens gene names (unchecked): POT1, RPS15, ATM, ATR, BIRC3, MDM2, TP53

Caption: The TP53 pathway in CLL. The level of TP53 protein is downregulated via binding of proteins, such as, MDM2 that promote TP53 degradation via the ubiquitin/proteasome pathway. As MDM2 is upregulated by TP53, this leads to a regulation loop, which maintains a very low level of TP53 protein in normal cells. This function also requires MDMX, which binds both MDM2 and TP53. Disruption of this equilibrium leading to TP53 accumulation is the main outcome of the upstream pathways to promote a TP53 biological response. In CLL, two pathways associated with DNA damage (double-strand breaks or telomere uncapping) are clearly impaired. Genes depicted in red are impaired in CLL. Whether or not trisomy 12 can alter the TP53 pathway by increasing mdm2 activity is controversial. The links between BIRC3 and the TP53 pathway remain elusive
